Simplified pathway map of CCN1 and CCN2-dependent outside-in signaling pathways regulating endothelial cell function and behavior
Molecular control of vascular development by the matricellular proteins CCN1 (Cyr61) and CCN2 (CTGF). Brahim Chaqour. Trends Dev Biol. ;7:59-72. PMC3989895, F2

A: Simplified pathway map of CCN1 and CCN2-dependent outside-in signaling pathways regulating endothelial cell function and behavior. B: Interaction of CCN1 and CCN2 proteins via their constituent domains with extracellular ligands and transmembrane proteins.

Candidate Homo sapiens genes, from OCR of the figure and alias matching: CCN1, CCN2, CCNI, LRP1, LRP5, LRP2, LRP3, LRP4, LRP6, SRC, CDC42, RAF1, BMP4, ASB1, EGFR
Candidate Mus musculus genes, from OCR of the figure and alias matching: Ccn1, Ccn2, Ccni, Lrp1, Lrp5, Lrp2, Lrp3, Lrp4, Lrp6, Src, ras, Cdc42, Raf1, Myc, Bmp4, Gf2, Tsp1, Asb1, Egfr
